Neuro-targeted combination strategies in gastrointestinal cancer
Immuno-neural mechanisms in gastrointestinal tumorigenesis: bridging inflammation, neural regulation, and therapeutic innovation. Yan Zhao, et al. Front Immunol. 2026 Feb 20;16(NA). PMC12963285, F4

Neuro-targeted combination strategies in gastrointestinal cancer. Central illustration depicts a neuro-innervated tumor microenvironment composed of malignant cells, infiltrating immune cells, nerve fibers and blood vessels. Surrounding panels summarize candidate therapeutic interventions that target distinct components of this network and may act synergistically. Upper left: β-adrenergic receptor blockers and 5-HT receptor antagonists interrupt sympathetic neurotransmission by blocking β2-AR–mediated norepinephrine (NE) signaling and serotonin (5-HT) inputs, thereby “cutting off neural fuel” to the tumor. Upper right: Immune checkpoint inhibitors (ICIs), including anti-PD-1 and anti-CTLA-4 antibodies, bind inhibitory receptors on CD8+ T cells, restore effector cytokine production and cytotoxicity, and “reinvigorate immunity”. Lower left: Trk and RET inhibitors directly target neurotrophic signaling pathways that drive tumor–nerve crosstalk, thereby “blocking nerve innervation” and tumor growth support. Lower right: Microenvironment-modulating approaches such as fecal microbiota transplantation (FMT), probiotics and nanoparticle-based delivery systems reshape the gut microbiota and local milieu to “modulate the microenvironment” and enhance host anti-tumor responses. Bidirectional arrows between panels highlight the potential synergistic effects of combining neural blockade, direct neurotrophic inhibition, immune checkpoint blockade and microbiome-targeted interventions
